Alternate Carbon and Nitrogen source, Amines and Polyamines Metabolism in Escherichia coli IAI1
Subsystem of iECIAI1_1343, a genome-scale metabolic model of Escherichia coli IAI1. It holds 1 reaction and 1 gene.
The model file names no subsystems; reactions are grouped by the subsystem or pathway that their identifiers have in BiGG, VMH, KEGG or MetaCyc, so a group may be only a fragment of its pathway.

reaction | equation | compartment | EC | gene rule | PMID
BETALDHy: Betaine-aldehyde dehydrogenase | Betaine aldehyde + H2O + NADP+ → Glycine betaine + 2 H+ + NADPH | cytosol | 1.2.1.8 | betB [ECIAI1_0309] | -